Inflammatory pathways in osteoarthritis
Inflammation–Nature's Way to Efficiently Respond to All Types of Challenges: Implications for Understanding and Managing “the Epidemic” of Chronic Diseases. Jeanette M. Bennett, et al. Front Med (Lausanne). 2018;5:316. PMC6277637, F11

Inflammatory pathways in osteoarthritis. Inflammatory pathways use the pro-inflammatory NF-κB signaling pathway to drive the joint changes seen in osteoarthritis. NF-κB, nuclear-factor kappa-light-chain-enhancer of activated B cells; IL-1b, interleukin 1 beta; IL-6, interleukin-6; TNFα, tumor necrosis factor alpha; IL-17, interleukin-17; PAMP, pathogen-associated molecular pattern; PRR, pattern-recognition receptor; PGE2, prostaglandin E2; NO, nitric oxide; ROS, reactive oxygen species; MMPs, matrix metalloproteases; PTH, parathyroid hormone.

Text mining of the figure suggests these Homo sapiens genes: IL1B, TH, PTH
